Compound: Aminoimidazole ribotide
KEGG compound C03373
Also called: AIR; 1-(5'-Phosphoribosyl)-5-aminoimidazole; 5'-Phosphoribosyl-5-aminoimidazole; 1-(5-Phospho-D-ribosyl)-5-aminoimidazole; 5-Amino-1-(5-phospho-D-ribosyl)imidazole; 5-Amino-1-(5-phospho-beta-D-ribosyl)imidazole

Properties:
  Formula: C8H14N3O7P
  Exact mass: 295.0569
  Mol weight: 295.19

Reactions:
  Aminoimidazole ribotide + S-Adenosyl-L-methionine <=> 4-Amino-2-methyl-5-(phosphooxymethyl)pyrimidine + 5'-Deoxyadenosine + L-Methionine + Formate + CO (R03472, EC 4.1.99.17)
  ATP + 2-(Formamido)-N1-(5'-phosphoribosyl)acetamidine <=> ADP + Orthophosphate + Aminoimidazole ribotide (R04208, EC 6.3.3.1)
  1-(5-Phospho-D-ribosyl)-5-amino-4-imidazolecarboxylate <=> Aminoimidazole ribotide + CO2 (R04209, EC 4.1.1.21)
  ATP + Aminoimidazole ribotide + HCO3- <=> ADP + Orthophosphate + 5-Carboxyamino-1-(5-phospho-D-ribosyl)imidazole (R07404, EC 6.3.4.18)
  Aminoimidazole ribotide + S-Adenosyl-L-methionine + Reduced acceptor <=> 5-Hydroxybenzimidazole + 5'-Deoxyadenosine + L-Methionine + Formate + Ammonia + Orthophosphate + Acceptor (R11919, EC 4.1.99.23)
  ATP + 5-Amino-1-(beta-D-ribosyl)imidazole <=> ADP + Aminoimidazole ribotide (R12245, EC 2.7.1.223)

Pathways:
  Purine metabolism (map00230)
  Thiamine metabolism (map00730)
  Porphyrin metabolism (map00860)
  Metabolic pathways (map01100)
  Biosynthesis of secondary metabolites (map01110)
  Biosynthesis of cofactors (map01240)

Modules:
  De novo purine biosynthesis, PRPP + glutamine => IMP (M00048)
  Thiamine biosynthesis, prokaryotes, AIR (+ DXP/tyrosine) => TMP/TPP (M00127)
  Thiamine biosynthesis, prokaryotes, AIR (+ DXP/glycine) => TMP/TPP (M00895)
  Thiamine biosynthesis, archaea, AIR (+ NAD+) => TMP/TPP (M00896)
  Thiamine biosynthesis, plants, AIR (+ NAD+) => TMP/thiamine/TPP (M00897)

Cross-references:
  CAS: 25635-88-5
  PubChem: 6208
  ChEBI: 138560
  KNApSAcK: C00019655
  PDB-CCD: AIR[PDBj]
  J-GLOBAL: J17.002J
